Glycan: Glycolipid 4
KEGG glycan G13121
Also called: GL-4; (Galf)2 (GlcNAc)1 (LRha)1 (PP-C50)1

[Properties]
Mass: 673.6 (PP-C50)
Composition: (Galf)2 (GlcNAc)1 (LRha)1 (PP-C50)1

[Pathways]
Arabinogalactan biosynthesis - Mycobacterium (map00572)
Metabolic pathways (map01100)

[Modules]
Galactofuranan biosynthesis, decaprenyl phosphate + UDP-GlcNAc (+ dTDP-Rha/UDP-Galf) => GL-5 (M00888)
